Olfr910 (MGI:MGI:3030744)
GO-CAM causal activity model. Organism: Mus musculus.

Annotated activities:
- Or8b46 acts causally upstream of or within sensory perception of smell [PMID 14611657]
- Or8b46 acts causally upstream of or within G protein-coupled receptor signaling pathway [PMID 14611657]
- Or8b46 has olfactory receptor activity [PMID 14611657]
Other statements:
- Or8b46 (located in membrane) [PMID 14611657]